1-Hexadecanoyl-2-(9Z-octadecenoyl)-sn-glycero-3-phosphocholine (cpd09688) in ModelSEED biochemistry

formula C42H82NO8P, charge 0, mass 759.0; SMILES CCCCCCCC/C=C\CCCCCCCC(=O)O[C@H](COC(=O)CCCCCCCCCCCCCCC)COP(=O)([O-])OCC[N+](C)(C)C; InChIKey WTJKGGKOPKCXLL-VYOBOKEXSA-N

Synonyms: (2R)-3-(hexadecanoyloxy)-2-{[(9Z)-octadec-9-enoyl]oxy}propyl 2-(trimethylazaniumyl)ethyl phosphate; 1-16:0-2-18:1-phosphatidylcholine; 1-Palmitoyl-2-oleoyl-lecithin; 1-Palmitoyl-2-oleoylphosphatidylcholine; 1-Palmotoyl-2-oleoylglycero-3-phosphocholine; 1-Popc; 1-hexadecanoyl-2-oleoyl-sn-glycero-3-phosphocholine; 1-palmitoyl-2-oleoyl-GPC

KEGG C13875; MetaCyc CPD-8157; ChEBI 73001

Formed in:
- H2O [inside] + ATP [inside] + 1-Hexadecanoyl-2-(9Z-octadecenoyl)-sn-glycero-3-phosphocholine [inside] => ADP [inside] + Phosphate [inside] + H+ [inside] + 1-Hexadecanoyl-2-(9Z-octadecenoyl)-sn-glycero-3-phosphocholine [outside] (rxn18221, EC 3.6.3.1)
- Oleoyl-CoA + 1-Palmitoylglycerophosphocholine <=> CoA + 1-Hexadecanoyl-2-(9Z-octadecenoyl)-sn-glycero-3-phosphocholine (rxn50452)
- 1-Palmitoylglycerophosphocholine + 1,2-(9Z-octadecenoyl)-sn-glycero-3-phosphocholine <=> 1-Oleoylglycerophosphocholine + 1-Hexadecanoyl-2-(9Z-octadecenoyl)-sn-glycero-3-phosphocholine (rxn51801)
- CDPcholine + 1-Hexadecanoyl-2-(9Z-octadecenoyl)-sn-glycerol <=> CMP + H+ + 1-Hexadecanoyl-2-(9Z-octadecenoyl)-sn-glycero-3-phosphocholine (rxn53665)
Consumed in:
- 1-Hexadecanoyl-2-(9Z-octadecenoyl)-sn-glycero-3-phosphocholine <=> 2 H+ + 1-16:0-2-18:2-phosphatidylcholine (rxn22856, EC 1.14.99.-)
- O2 + 2 H+ + 1-Hexadecanoyl-2-(9Z-octadecenoyl)-sn-glycero-3-phosphocholine + 2 FERROCYTOCHROME-B5 <=> 2 H2O + 1-16:0-2-18:2-phosphatidylcholine + 2 FERRICYTOCHROME-B5 (rxn45979)
- 1-Hexadecanoyl-2-(9Z-octadecenoyl)-sn-glycero-3-phosphocholine + N-(acetyl)-sphing-4-enine <=> 1-Palmitoylglycerophosphocholine + 1-(9Z-octadecenoyl)-N-(acetyl)-sphing-4-enine (rxn50869)
- 1-Hexadecanoyl-2-(9Z-octadecenoyl)-sn-glycero-3-phosphocholine + N-(acetyl)-sphing-4-enine <=> 2-(9Z-octadecenoyl)-sn-glycero-3-phosphocholine + 1-hexadecanoyl-N-(acetyl)-sphing-4-enine (rxn50870)
- H2O + 1-Hexadecanoyl-2-(9Z-octadecenoyl)-sn-glycero-3-phosphocholine => H+ + Oleate + 1-Palmitoylglycerophosphocholine (rxn50875)
- H2O + 1-Hexadecanoyl-2-(9Z-octadecenoyl)-sn-glycero-3-phosphocholine => H+ + Palmitate + 2-(9Z-octadecenoyl)-sn-glycero-3-phosphocholine (rxn50876)
- Cholesterol + 1-Hexadecanoyl-2-(9Z-octadecenoyl)-sn-glycero-3-phosphocholine <=> 1-Palmitoylglycerophosphocholine + Cholesteryl oleate (rxn53503)
- 1-Hexadecanoyl-2-(9Z-octadecenoyl)-sn-glycero-3-phosphocholine + 1,2-(9Z-octadecenoyl)-sn-glycero-3-phosphoethanolamine <=> H+ + 1-Palmitoylglycerophosphocholine + N,1,2-tri-(9Z-octadecenoyl)-sn-glycero-3-phosphoethanolamine (rxn54110)